MNXR178895: TRANS-RXNAVI-26524.ce.brachyexp.CPD-9395_CPD-9395

Reaction: PMF [side 1] + alpha-tyvelopyranose [side 1] = PMF [side 2] + alpha-tyvelopyranose [side 2]
Mass and charge balanced. Transport between compartments.

The same reaction in each source database:
- ModelSEED rxn29609 (TRANS-RXNAVI-26524.ce.brachyexp.CPD-9395_CPD-9395): H+ [outside] + tyvelose [outside] = H+ [inside] + tyvelose [inside]
